One subsystem of Lesiczka2024 - Genome-scale metabolic model of Rickettsia helvetica (BioModels MODEL2404170002), a genome-scale metabolic model of Rickettsia helvetica: 2 reactions and 3 genes.
The model assigns no subsystems; reactions are grouped by the KEGG pathway of their KEGG reaction, so a group may be only a fragment of its pathway.

1. 3-oxoadipyl-CoA thiolase, EC 2.3.1.16, 2.3.1.174
   CoA + 3-Oxoadipyl-CoA → Acetyl-CoA + Succinyl-CoA  (cytosol)
   Genes: Ir9_Rh_00257

2. Phenylalanine transaminase, EC 2.6.1.1, 2.6.1.5, 2.6.1.57, 2.6.1.9
   2-Oxoglutarate + L-Phenylalanine ⇌ L-Glutamate + Phenylpyruvate  (cytosol)
   Genes: Ir9_Rh_00682 or Ir9_Rh_01219

Genes: Ir9_Rh_00257, Ir9_Rh_00682, Ir9_Rh_01219

Subsystem: Phenylalanine metabolism